Pathway: phosphatidylethanolamine biosynthesis
Organism: Bacillus thuringiensis subsp. konkukian (strain 97-27)

Class: Phospholipid metabolism

Sub-pathway: phosphatidylethanolamine from CDP-diacylglycerol
Step 2 of 2: Phosphatidylserine decarboxylase proenzyme, gene psd (BT9727_4073), UniProt Q6HDI5, EC 4.1.1.65
  a 1,2-diacyl-sn-glycero-3-phospho-L-serine + H(+) = a 1,2-diacyl-sn-glycero-3-phosphoethanolamine + CO2 [RHEA:20828]
  Cofactors: pyruvate
  Location: Cell membrane; Peripheral membrane protein
  Function: Catalyzes the formation of phosphatidylethanolamine (PtdEtn) from phosphatidylserine (PtdSer).
  Evidence for the pathway: by sequence model
